MNXR134925: 12-methyl-trans-tridec-2-enoyl-ACP:NADP+ oxidoreductase (A-specific)

Reaction: NADP(+) + 12-methyl-tridecanoyl-ACP = NADPH + 12-methyl-trans-tridec-2-enoyl-ACP
Not balanced or not checked.
Compounds:
- NADP(+) (MNXM5; chebi:58349), C21H25N7O17P3, charge -3, SMILES NC(=O)C1=CC=C[N+]([C@@H]2O[C@H](COP(=O)([O-])OP(=O)([O-])OC[C@H]3O[C@@H](N4C=NC5=C4N=CN=C5N)[C@H](OP(=O)([O-])[O-])[C@@H]3O)[C@@H](O)[C@H]2O)=C1
- 12-methyl-tridecanoyl-ACP (MNXM6637; seedM:cpd11565)
- NADPH (MNXM738702; chebi:57783), C21H26N7O17P3, charge -4, SMILES NC(=O)C1=CN([C@@H]2O[C@H](COP(=O)([O-])OP(=O)([O-])OC[C@H]3O[C@@H](N4C=NC5=C4N=CN=C5N)[C@H](OP(=O)([O-])[O-])[C@@H]3O)[C@@H](O)[C@H]2O)C=CC1
- 12-methyl-trans-tridec-2-enoyl-ACP (MNXM8016; seedM:cpd11564)
EC numbers: 1.3.1.0

The same reaction in each source database:
- ModelSEED rxn05428 (12-methyl-trans-tridec-2-enoyl-ACP:NADP+ oxidoreductase (A-specific)): NADPH + H+ + 12-methyl-trans-tridec-2-enoyl-ACP = NADP + 12-methyl-tridecanoyl-ACP
